Indole Alkaloid Biosynthesis (SMP0063467, PW064429)

Organism: Arabidopsis thaliana
Category: Metabolite Pathway / Metabolic

Summary
Indole alkaloids are a large class of alkaloids, some of which are used for medical purposes . The known components of the indole alkaloid biosynthesis pathway in Arabidopsis thaliana are 3 separate reactions, each of which involves reaction with a water molecule. With catalyzation by strictosidine synthase, 3-alpha(s)-strictosidine reacts with water to produce tryptamine and secologanin. With catalyzation by polyneuridine aldehyde esterase, polyneuridine aldehyde reacts with water to form 16-epivellosimine, carbon dioxide, and methanol. And with catalyzation by acetylajmaline esterase, 17-o-acetylnorajmaline reacts with water as well to form norajmaline and acetate.

Proteins
Methylesterase 1 (MES1, Q8S8S9); GDSL esterase/lipase At1g28600 (AT1G28600, Q94F40); Protein STRICTOSIDINE SYNTHASE-LIKE 12 (SS2, P94111)

Metabolites
(-)-Secologanin; 16-Epivellosimine; 17-O-Acetylnorajmaline; 3-α(S)-Strictosidine; Acetic acid; Carbon dioxide; Methanol; Norajmaline; Polyneuridine aldehyde; Tryptamine; Water

Reactions
1. Tryptamine + (-)-Secologanin => 3-α(S)-Strictosidine + Water; enzyme: Protein STRICTOSIDINE SYNTHASE-LIKE 12 (SS2); EC 4.3.3.2; in Plant-Type Vacuole
2. Polyneuridine aldehyde + Water => 16-Epivellosimine + Carbon dioxide + Methanol; enzyme: Methylesterase 1 (MES1); EC 3.1.1.-
3. 17-O-Acetylnorajmaline + Water => Acetic acid + Norajmaline; enzyme: GDSL esterase/lipase At1g28600 (AT1G28600); EC 3.1.1.-; in Extracellular Space

Linked pathways
Monoterpenoid Biosynthesis (SMP0014204) via (-)-Secologanin

References
PMID 18643994, PMID 10777701, PMID 10617197, PMID 27862469, PMID 14593172, PMID 11130712